NFkB Complex (NFkB Complex [cytosol])
Signalling relations curated in SPIKE. Organism: Homo sapiens.
Generated from Reactome NFkB_Complex__cytosol_1. Matched to Reactome NFkB Complex [nucleoplasm]

Molecular Mechanisms of Apoptosis in Cerebral Ischemia: Multiple Neuroprotective Opportunities.

- Complex with members: NFkB_sub_I, RELA
- Upstream: CREBBP activates (+) NFkB Complex, acting on NFKB1 [Yamamoto 2003, PMID 12789342]
- Upstream: SIRT1 inhibits (-) NFkB Complex by deacetylation, acting on RELA [Salminen 2009, PMID 19408108] [Yeung 2004, PMID 15152190]
- Upstream: SIRT6 inhibits (-) NFkB Complex by indirect, acting on RELA [Salminen 2009, PMID 19408108]
- Upstream: IL10 inhibits (-) NFkB Complex, acting on NFKB1. In the absence of an activating stimulus such as TNF-alpha, IL-10 specifically induces the nuclear translocation of repressive
p50/p50 homodimers, which compete with proinflammatory p65/p50 heterodimers
for DNA binding to NF-KB promoter sites on inflammatory
genes such as IL-6 or MIP-2alpha. In the presence of a stimulus such as
TNF-alpha, IL-10 can suppress nuclear translocation and DNA binding of
p65/p50 heterodimers by inhibiting IKK activity and thus delaying degradation of IKB. [Asadullah 2003, PMID 12773629]
- Downstream: NFkB Complex activates (+) TRIM63 by transcription regulation [Cai 2004, PMID 15479644]
- Downstream: NFkB Complex activates (+) EGR1 by dephosphorylation [Zheng 2009, PMID 19276347]